# N-Acetyl-D-galactosamine 6-phosphate
KEGG compound C06376

## Properties
  Formula: C8H16NO9P
  Exact mass: 301.0563
  Mol weight: 301.19

## Reactions
  N-Acetyl-D-galactosamine 6-phosphate + H2O <=> D-Galactosamine 6-phosphate + Acetate (R05168, EC 3.5.1.-)
  N-Acetyl-D-galactosamine + Protein N(pi)-phospho-L-histidine <=> N-Acetyl-D-galactosamine 6-phosphate + Protein histidine (R08366, EC 2.7.1.-)

## Pathways
  Galactose metabolism (map00052)
  Amino sugar and nucleotide sugar metabolism (map00520)
  Metabolic pathways (map01100)
  Phosphotransferase system (PTS) (map02060)

## Cross-references
  PubChem: 8612
  NIKKAJI: J2.761.994K
